# Talaglumetad hydrochloride (USAN)
KEGG drug D09008

## Properties
- Formula: C11H16N2O5. HCl
- Exact mass: 292.0826
- Mol weight: 292.71

## Efficacy
- Antianxiety, Glutamate metabotropic receptor agonist

## Targets
- GRM2
- GRM3

## Pathways of the targets
- Neuroactive ligand-receptor interaction (hsa04080)
- Glutamatergic synapse (hsa04724)

## Classification
- Target-based classification of drugs > G Protein-coupled receptors > Metabotropic glutamate receptor family > Glutamate (metabotropic) > GRM2
- Target-based classification of drugs > G Protein-coupled receptors > Metabotropic glutamate receptor family > Glutamate (metabotropic) > GRM3

## Comment
- Treatment of anxiety and stress disorders (metabotropic glutamate (mGlu) agonist)

## Cross-references
- CAS: 441765-97-5
- PubChem: 96025691
- LigandBox: D09008
